Regulated entity: TICAM1
Type: protein
Organism: Homo sapiens
Identifier: Q8IUC6
Protein name: TIR domain-containing adapter molecule 1

Curated causal relations that act on it:
- DDX21 (Nucleolar RNA helicase 2) up-regulates the activity of TICAM1 by binding.
  Evidence (PMID 21703541; Mus musculus): We demonstrated here that DDX1-DDX21-DHX36 represents a dsRNA sensor that uses the adaptor molecule TRIF to activate the NF-κB pathway and type I IFN responses in dendritic cells. Our study suggests that the DDX1-DDX21-DHX36 complex represents this missing poly I:C sensor, which uses DDX1 to bind poly I:C and uses DDX21 and DXH36 to bind TRIF. Poly I:C is a synthetic form of RNA that mimics double-stranded viral RNA.
- TICAM2 (TIR domain-containing adapter molecule 2) up-regulates the activity of TICAM1 by binding.
  Evidence (PMID 14519765; Homo sapiens, macrophage): Tram binds trif directly and recruits it to tlr4
- TLR2 (Toll-like receptor 2) up-regulates the activity of TICAM1 by binding.
  Evidence (PMID 22664090; Mus musculus): To initiate the innate immune response, Toll-like receptors (TLRs) associate with cytoplasmic adaptor proteins through TIR (Toll/interleukin-1 receptor) domain interactions. The four principal signaling adaptor proteins include MyD88, MAL, TRIF and TRAM, and the fifth protein SARM, involved in negative regulation of TLR pathways, is usually considered a part of the TIR domain-containing adaptor protein group
- TLR4 (Toll-like receptor 4) up-regulates the activity of TICAM1 by binding.
  Evidence (PMID 22664090; Mus musculus): To initiate the innate immune response, Toll-like receptors (TLRs) associate with cytoplasmic adaptor proteins through TIR (Toll/interleukin-1 receptor) domain interactions. The four principal signaling adaptor proteins include MyD88, MAL, TRIF and TRAM, and the fifth protein SARM, involved in negative regulation of TLR pathways, is usually considered a part of the TIR domain-containing adaptor protein group
- TLR9 (Toll-like receptor 9) up-regulates the activity of TICAM1 by binding.
  Evidence (PMID 22664090; Mus musculus): To initiate the innate immune response, Toll-like receptors (TLRs) associate with cytoplasmic adaptor proteins through TIR (Toll/interleukin-1 receptor) domain interactions. The four principal signaling adaptor proteins include MyD88, MAL, TRIF and TRAM, and the fifth protein SARM, involved in negative regulation of TLR pathways, is usually considered a part of the TIR domain-containing adaptor protein group
- TLRs (protein family: TLR4, TLR3, TLR5, TLR2, TLR1, TLR10, TLR9, TLR8, TLR7, TLR6) up-regulates the activity of TICAM1 by binding.
  Evidence (PMID 22664090; Mus musculus): To initiate the innate immune response, Toll-like receptors (TLRs) associate with cytoplasmic adaptor proteins through TIR (Toll/interleukin-1 receptor) domain interactions. The four principal signaling adaptor proteins include MyD88, MAL, TRIF and TRAM, and the fifth protein SARM, involved in negative regulation of TLR pathways, is usually considered a part of the TIR domain-containing adaptor protein group
- TRAF2 (TNF receptor-associated factor 2) up-regulates TICAM1 by polyubiquitination.
  Evidence (PMID 20047764; Homo sapiens): Here, we show that the TRAF family proteins directly bind TICAM-1 and demonstrate that TRAF2 and TRAF6 bind different sites of the N-terminal TICAM-1 and accelerate its polyubiquitination. we speculate that polyubiquitination of TICAM-1 by TRAF2 and TRAF6 is required for TICAM-1 to induce IRF-3 and NF-κB activation. This is supported by the observation that polyubiquitination of TICAM-1 was required for TRAF3-binding to TICAM-1
- TRAF6 (TNF receptor-associated factor 6) up-regulates TICAM1 by polyubiquitination.
  Evidence (PMID 20047764; Homo sapiens): Here, we show that the TRAF family proteins directly bind TICAM-1 and demonstrate that TRAF2 and TRAF6 bind different sites of the N-terminal TICAM-1 and accelerate its polyubiquitination. we speculate that polyubiquitination of TICAM-1 by TRAF2 and TRAF6 is required for TICAM-1 to induce IRF-3 and NF-κB activation. This is supported by the observation that polyubiquitination of TICAM-1 was required for TRAF3-binding to TICAM-1
- SARM1 (NAD(+) hydrolase SARM1) down-regulates TICAM1 by binding.
  Evidence (PMID 17667936; Mus musculus): SARM utilizes its TIR domain to negatively regulate TRIF
- RNF216 (E3 ubiquitin-protein ligase RNF216) destabilizes TICAM1 by ubiquitination.
  Evidence (PMID 16968706; Homo sapiens, HEK-293 cell): Triad3A promotes proteolytic degradation of adapter proteins. A, Triad3A promotes down-regulation of TIRAP, TRIF, and RIP1 proteins.